Lgi4: innate immunity interactions
Curated in InnateDB. Organism: Mus musculus.

Adam11 physically associates with Lgi4 (physical association). enzyme linked immunosorbent assay, brain, PMID 18974846
Adam22 physically associates with Lgi4 (physical association). enzyme linked immunosorbent assay, brain, PMID 18974846
Adam23 physically associates with Lgi4 (physical association). enzyme linked immunosorbent assay, brain, PMID 18974846